NHS
Organism: Homo sapiens
Identifier: Q6T4R5
Protein name: Actin remodeling regulator NHS

Regulation collected from pathway and interaction resources:
NCKAP1 (Nck-associated protein 1) activates NHS [HINT, SIGNOR; PMID 33961781, 35271311, 20332100]
BRK1 (Protein BRICK1) activates NHS [SIGNOR; PMID 20332100]
CYFIP1 (Cytoplasmic FMR1-interacting protein 1) activates NHS [SIGNOR; PMID 20332100]
TJP1 (Tight junction protein 1) activates NHS [SIGNOR; PMID 19447104]
Signalling regulators without a cited paper, each acts on NHS: CHEK1 [HPRD, PhosphoSite, iPTMnet, phosphoELM]
Phosphorylation at Thr380 by CHEK1 [HPRD, PhosphoSite, phosphoELM]
Phosphorylation at Thr401 by CHEK1 [PhosphoSite]

Intercellular roles and location: intracellular, plasma membrane, tight junction